inhibin beta A chain
KEGG ortholog K04667
Symbol: INHBA

Pathways
- Cytokine-cytokine receptor interaction (map04060)
- TGF-beta signaling pathway (map04350)
- Signaling pathways regulating pluripotency of stem cells (map04550)
- map04900 (map04900)

Functional classification
- KEGG Orthology (KO) > Brite Hierarchies > Protein families: signaling and cellular processes > Cytokines and neuropeptides
- Cytokines and neuropeptides > Cytokines > Transforming growth factors (RSTK binding)

Genes in model organisms
- Homo sapiens (human): INHBA, INHBB, INHBC, INHBE
- Mus musculus (house mouse): Inhba
- Rattus norvegicus (rat): Inhba
- Danio rerio (zebrafish): inhbaa, inhbab

References
- Murata M et al. Erythroid differentiation factor is encoded by the same mRNA as that of the inhibin beta A chain. Proc Natl Acad Sci U S A 85:2434-8 (1988) PMID:3267209
